# Creb1 (cAMP responsive element binding protein 1)

Organism: Mus musculus
Source: PhosphoSitePlus regulatory sites

Modified sites with a known effect (8):
- S107 phosphorylation: SVDSVTDsQKRREIL | domain pKID | function: intracellular localization | note: Preferentially localized to the soluble nucleoplasmic fraction. | PMID 17244605
- S119 phosphorylation: EILSRRPsYRKILND | domain pKID | function: activity, induced; acetylation; molecular association, regulation; protein conformation; phosphorylation | process: carcinogenesis, induced; apoptosis, induced; transcription, induced; signaling pathway regulation; transcription, altered; neural plasticity; cell growth, induced; exocytosis, induced; autophagy, inhibited; transcription, inhibited; cell growth, altered; translation, inhibited | protein binding: CREM iso2 (induced); MyoD (induced); SIRT1 (induced); p300 (induced); CREB (disrupted); CBP (induced) | other binding: DNA (disrupted) | note: in vitro and in vivo | PMID 10669737; 10722651; 12091337; 12665587; 15590637; 17196532; 17344422; 17616745; 18356083; 19041748; 20952540; 23241891; 26804914; 27095572; 32358047; 32776935; 32878981; 34171357; 34193609; 34348143; 34425033; 34607805; 34695513; 34750263; 36049536; 36090685; 36516759; 36736425; 36995368; 37028428; 37587343; 37858465; 8552098
- Y120 phosphorylation: ILSRRPSyRKILNDL | domain pKID | function: phosphorylation | process: neural plasticity; transcription, inhibited | note: increase 119 phosphorylation by Y120F mutant | PMID 32776935; 32878981
- K122 acetylation: SRRPSYRkILNDLSS | domain pKID | function: activity, induced; molecular association, regulation | process: transcription, induced | protein binding: SIRT1 (induced) | note: Lys136 acetylation increases Creb sensitivity to PKA-dependent phosphorylation, K136Q mutant creb reverses the phenotype of WTD-fed SirBACO mice; enhanced by CBP, glucose sensing and regulate Hes-1 transcription | PMID 22078933; 26804914
- S128 phosphorylation: RKILNDLsSDAPGVP | domain pKID | function: activity, induced | process: neural plasticity; transcription, induced; transcription, altered | PMID 11970866; 34607805
- S129 phosphorylation: KILNDLSsDAPGVPR | domain pKID | process: neural plasticity; transcription, induced | PMID 34607805
- K285 sumoylation: PAEEAARkREVRLMK | domain bZIP_1 | process: cell differentiation, inhibited; transcription, induced | PMID 31433978
- K304 sumoylation: ARECRRKkKEYVKCL | domain bZIP_1 | process: cell differentiation, inhibited; transcription, induced | PMID 31433978

Protein type: DNA-binding; Transcription factor
UniProt: Q01147
